Complex: CENPS-CENPX complex
Species: Homo sapiens
Database: CORUM
Synonyms: CENP-S-X complex
Functions: DNA binding; chromosome segregation; kinetochore assembly
Cell line: HeLa cells
Purification: molecular sieving
Reference: PMID 22304917

Subunits (2):
- CENPS (centromere protein S): Centromere protein S
- CENPX (centromere protein X): Centromere protein X
